MNXR117857: reaction in the MetaNetX namespace

Reaction: a reduced flavin (MNXM728238) + O2 (MNXM735438) + N-hydroxyhomomethionine (MNXM97578) = an oxidized flavin (MNXM729100) + N,N-dihydroxyhomomethionine (MNXM97576) + H2O (WATER)
Not balanced or not checked.
Compounds:
- a reduced flavin (MNXM728238; chebi:62787), C12H11N4O2*, charge 0, SMILES [*]N1C2=CC(C)=C(C)C=C2NC2=C1NC(=O)NC2=O
- O2 (MNXM735438; chebi:15379), O2, charge 0, SMILES O=O
- N-hydroxyhomomethionine (MNXM97578; metacycM:CPD-14043), C6H12NO3S, charge -1, SMILES CSCCC[C@H](NO)C(=O)[O-]
- an oxidized flavin (MNXM729100; chebi:60531), C12H8N4O2*, charge -1, SMILES [*]N1C2=CC(C)=C(C)C=C2N=C2C(=O)[N-]C(=O)N=C21
- N,N-dihydroxyhomomethionine (MNXM97576; metacycM:CPD-14046), C6H12NO4S, charge -1, SMILES CSCCC[C@@H](C(=O)[O-])N(O)O
- H2O (WATER; mnx:WATER), H2O, charge 0, SMILES [H]O[H]

The same reaction in each source database:
- MetaCyc RXN-13015: N-hydroxyhomomethionine + dioxygen + a reduced [NADPH-hemoprotein reductase] => N,N-dihydroxyhomomethionine + H2O + an oxidized [NADPH-hemoprotein reductase]
